Type: protein
Organism: Homo sapiens

Targets:
[this protein] up-regulates the activity of NALCN by binding. PMID 22196327, PMID 19535918
[this protein] up-regulates the activity of SRC by binding. PMID 19535918
[this protein] up-regulates the activity of UNC79 by binding. PMID 22196327

Regulator: UNC80
Identifier: Q8N2C7
Protein name: Protein unc-80 homolog